RHEA:73287: (2S)-naringenin + S-adenosyl-L-methionine = (2S)-naringenin 4'-methyl ether + S-adenosyl-L-homocysteine + H(+)

Left side:
- (2S)-naringenin [(S)-naringenin]: CHEBI:17846; formula C15H12O5, charge 0; SMILES O=C1C[C@@H](c2ccc(O)cc2)Oc2cc(O)cc(O)c21
- S-adenosyl-L-methionine [S-adenosyl-L-methionine zwitterion]: CHEBI:59789; formula C15H23N6O5S, charge 1; SMILES C[S+](CC[C@H]([NH3+])C(=O)[O-])C[C@H]1O[C@@H](n2cnc3c(N)ncnc32)[C@H](O)[C@@H]1O
Right side:
- (2S)-naringenin 4'-methyl ether [4'-methoxy-5,7-dihydroxyflavanone]: CHEBI:27552; formula C16H14O5, charge 0; SMILES COc1ccc([C@@H]2CC(=O)c3c(O)cc(O)cc3O2)cc1
- S-adenosyl-L-homocysteine [S-adenosyl-L-homocysteine zwitterion]: CHEBI:57856; formula C14H20N6O5S, charge 0; SMILES Nc1ncnc2c1ncn2[C@@H]1O[C@H](CSCC[C@H]([NH3+])C(=O)[O-])[C@@H](O)[C@H]1O
- H(+) [hydron]: CHEBI:15378; formula H, charge 1; SMILES [H+]
Reaction SMILES (left to right): O=C1C[C@@H](C2=CC=C(O)C=C2)OC2=CC(O)=CC(O)=C12.C[S+](CC[C@H]([NH3+])C(=O)[O-])C[C@H]1O[C@@H](N2C=NC3=C2N=CN=C3N)[C@H](O)[C@@H]1O>>COC1=CC=C([C@@H]2CC(=O)C3=C(O)C=C(O)C=C3O2)C=C1.NC1=NC=NC2=C1N=CN2[C@@H]1O[C@H](CSCC[C@H]([NH3+])C(=O)[O-])[C@@H](O)[C@H]1O.[H+]
Status: approved, chemically balanced.
Cross-references: MetaCyc RXN-7777

Enzymes curated in Swiss-Prot (2 proteins, 2 organisms):
- Acorus calamus (Sweet flag): OMT1, Resveratrol 4'-O-methyltransferase (A0A5A4PXL6; physiological direction left-to-right; experimental; PMID:30471982)
- Mentha piperita (Peppermint) (Mentha aquatica x Mentha spicata): OMT4, Flavonoid 4'-O-methyltransferase 4 (Q6VMV8; physiological direction left-to-right; experimental; PMID:14697269)

Literature: PMID:30471982, PMID:14697269
